Target: ECEL1
Organism: Homo sapiens
Identifier: O95672
Protein name: Endothelin-converting enzyme-like 1

Regulation collected from pathway and interaction resources:
- STAT3 (Signal transducer and activator of transcription 3) induces transcription of ECEL1 [ExTRI, GEREDB, NTNU.Curated; PMID 18192274]

Intercellular roles and location: cell surface enzyme, cell surface peptidase, intracellular, transmembrane, transmembrane predicted